Organism: Mus musculus
Source: CORUM 5.0

Subunits:
1. Grin1
2. Grin2a
3. Grin3b

Complex: NMDA receptor complex (Grin1, Grin2a, Grin3b)